spermidine biosynthesis

Organism: Mus musculus
Source: MouseCyc (gene list; steps from MetaCyc)

Steps:
1. S-adenosyl-L-methionine + H+ => S-adenosyl 3-(methylsulfanyl)propylamine + CO2 (EC 4.1.1.50; SAMDECARB-RXN)
2. putrescine + S-adenosyl 3-(methylsulfanyl)propylamine => H+ + spermidine + S-methyl-5'-thioadenosine (EC 2.5.1.16; SPERMIDINESYN-RXN)

Genes (3): Srm, Amd2, Amd1

Identifier: BSUBPOLYAMSYN-PWY
Synonyms: arginine degradation to spermidine; spermidine biosynthesis
Pathway class: Spermidine Biosynthesis
Part of: superpathway of polyamine biosynthesis II; superpathway of polyamine biosynthesis I; L-methionine salvage cycle III; L-methionine salvage cycle I (bacteria and plants)
Linked pathways: putrescine -> putrescine biosynthesis I -> putrescine biosynthesis III; S-adenosyl-L-methionine -> S-adenosyl-L-methionine biosynthesis
Expected taxonomic range: Eukaryota; Bacteria; Archaea
References: PMID 4873311, 1409623, 11537482, 9073064, 2185470, 11526206, 11804860, 20675472, 3157043, 14738999

Summary (from the reference record of this pathway):
The polyamines (the most common of which are putrescine, spermidine, and spermine) are a group of positively charged organic polycations that are involved in any biological processes, including binding to nucleic acids, stabilizing membranes, and stimulating several enzymes [PMID 3157043, 4873311, 1409623, 2185470]. While it is clear that polyamines are essential for normal cell growth, we still do not fully understand their specific molecular functions in vivo [PMID 3157043]. putrescine and spermidine are found in all life forms, and spermine is found mostly in eukaryotes.

Putrescine can be formed either directly from L-ornithine by ornithine decarboxylase (ODC) (see putrescine biosynthesis III) or indirectly from L-arginine by arginine decarboxylase (ADC) (see putrescine biosynthesis I and putrescine biosynthesis II). While the ODC pathway was considered the only mammalian pathway for polyamine biosynthesis, recently the presence of the ADC pathway in mammals has been demonstrated [PMID 11804860, 14738999]. In higher plants the presence of both pathways has been known for some time [PMID 11537482]. In bacteria, both pathways are common, and are often found side by side in the same organism [PMID 3157043]. In the hyperthermophilic archaeon Thermococcus kodakarensis KOD1 both this pathway and pathway spermidine biosynthesis III may lead to the synthesis of longer chain polyamines, with the latter pathway being the main route [PMID 20675472].

In Saccharomyces cerevisiae the pathway is realized via the ODC pathway. Spermidine is formed by spermidine synthase which has been characterized through the complementation of a mutant strain (Δspe3). It has been demonstrated that spermidine was absolutely necessary for such mutants to restore wild-type growth and sporulation [PMID 9073064]. The null mutant Δspe3 accumulates putrescine which is an activator of S-adenosylmethionine decarboxylase providing the propylamine moiety necessary to form spermidine [PMID 11526206]. The formed other product of the reaction S-adenosyl 3-(methylthio)propylamine is not only a strong competitive inhibitor for the S-adenosylmethionine decarboxylase but is poisonous for yeast when accumulating in Δspe3 mutants [PMID 9073064].

Spermidine is formed by the addition of a propylamine moiety to putrescine, catalyzed by an aminopropyltransferase termed spermidine synthase. The source of the propylamine group is decarboxylated S-adenosyl-L-methionine (S-adenosyl 3-(methylthio)propylamine) which is produced by the action of the pyruvoyl-containing enzyme S-adenosylmethionine decarboxylase. The other product of the aminopropyltransferase reaction is S-methyl-5'-thioadenosine (MTA), which is recycled back to L-methionine.
